Text mining of the figure suggests these Homo sapiens genes: SAV1, MST1, RHO, LATS1, LATS2, APC, YES1, TBX5

Caption: Pharmacologic modulators of the Hippo pathway. The Hippo cascade involves many protein–protein interactions that could serve as novel targets, and numerous pharmacologic compounds either directly or indirectly modulate Hippo activity. Some of the compounds activate Hippo components and others have an inhibitory role. While not all referenced studies have proven that modulation of upstream regulators result in concomitant changes in YAP or TAZ activity, these provide proof of principal that targeting Hippo signaling could be harnessed as a novel strategy to treat sarcomas. This is not an inclusive list, and other compounds are known to modulate Hippo components. Figure is modified with permission from Park et al. (). Letters in Red correspond to the letters in the Key in Table .
Paper: A Review: Molecular Aberrations within Hippo Signaling in Bone and Soft-Tissue Sarcomas. Michael D. Deel, et al. Front Oncol. 2015;5:190. PMC4557106, Figure 3
Pathway figure: Pharmacologic modulators of the Hippo pathway
